microRNA: hsa-miR-5000-3p
Species: Homo sapiens
Database: miRTarBase
Content: experimentally tested microRNA to target interactions; genes are those of the organism named

Weak evidence from HITS-CLIP, PMID 19536157 (3):
PIP5K1C SNN TRIM35

Weak evidence from HITS-CLIP, PMID 23313552 (6):
NUP210, MAU2, URGCP-MRPS24, EPHX2, ZMYM1, TOR1AIP1

Weak evidence from HITS-CLIP, PMID 23824327 (4):
SLC44A1, CPA4, KALRN, DPY19L1

Weak evidence from HITS-CLIP, PMID 28735896 (3):
AMFR, NCK2, CEACAM19

Weak evidence from PAR-CLIP, PMID 20371350 (3):
CDK2AP2 POP7 SFT2D2

Weak evidence from PAR-CLIP, PMID 21572407 (3):
- CCND2 (cyclin D2)
- SLC71A2 (solute carrier family 71 member 2)
- SUPT7L (SPT7 like, STAGA complex subunit gamma)

Weak evidence from PAR-CLIP, PMID 22012620 (1):
KCNN1

Weak evidence from PAR-CLIP, PMID 22100165 (2):
LINC02910, CMTM4

Weak evidence from PAR-CLIP, PMID 23446348 (11):
ATP6AP1, CERT1, DNAJC10, ENPP6, FAM241A, GPR137C, LDHD, RAB32, SULT1B1, TMEM229B, VAV3

Weak evidence from PAR-CLIP, PMID 23592263 (11):
- ARHGAP22 (Rho GTPase activating protein 22)
- DDI2 (DDI proteasomal shuttling factor 2)
- EDARADD (EDAR associated via death domain)
- EIF4EBP2 (eukaryotic translation initiation factor 4E binding protein 2)
- GON7 (GON7 subunit of KEOPS complex)
- IKZF3 (IKAROS family zinc finger 3)
- MICAL2 (microtubule associated monooxygenase, calponin and LIM domain containing 2)
- MORF4L2 (mortality factor 4 like 2)
- NUFIP2 (nuclear FMR1 interacting protein 2)
- SLC2A4 (solute carrier family 2 member 4)
- ZNF467 (zinc finger protein 467)

Weak evidence from PAR-CLIP, PMID 24398324 (1):
- TXNIP (thioredoxin interacting protein)

Weak evidence from PAR-CLIP, PMID 26701625 (22):
RAB43, TNRC6B, WBP2, HMGB1, ISY1-RAB43, SMOX, CDKN1A, TRMT5, PKM, BZW1, LINC01556, GDF15, PDGFB, PTMS, TRIM28, ESYT1, RELA, SLC7A5, HMGN2, NCS1, EPHA2, ZC3H4

Weak evidence from PAR-CLIP, PMID 27292025 (2):
- CARM1 (coactivator associated arginine methyltransferase 1)
- NAA10 (N-alpha-acetyltransferase 10, NatA catalytic subunit)
